# Class-IV pyridoxal-phosphate-dependent aminotransferase
Organism: Homo sapiens
Source: UniProt family, family

Members (2):
1. BCAT1, BCAT2